7,8-dihydroneopterin triphosphate biosynthesis in Desulforamulus reducens (strain ATCC BAA-1160 / DSM 100696 / MI-1) (Desulfotomaculum reducens)

Class: Cofactor biosynthesis

Sub-pathway: 7,8-dihydroneopterin triphosphate from GTP
Step 1 of 1: GTP cyclohydrolase 1, gene folE (Dred_1758), UniProt A4J5D0, EC 3.5.4.16
  GTP + H2O = 7,8-dihydroneopterin 3'-triphosphate + formate + H(+) [RHEA:17473]
  Evidence for the pathway: by sequence model
